MNXR136531: rbs_530

Reaction: PtsG-EIIA (MNXM6410) + Tre-EIIBC-phosphate (MNXM7823) = PtsG-EIIA-phosphate (MNXM6411) + Tre-EIIBC (MNXM7822)
Not balanced or not checked.
Compounds:
- PtsG-EIIA (MNXM6410; seedM:cpd16205)
- Tre-EIIBC-phosphate (MNXM7823; seedM:cpd16161)
- PtsG-EIIA-phosphate (MNXM6411; seedM:cpd16206)
- Tre-EIIBC (MNXM7822; seedM:cpd16160)

The same reaction in each source database:
- ModelSEED rxn11172 (rbs_530): Tre-EIIBC + PtsG-EIIA-phosphate = Tre-EIIBC-phosphate + PtsG-EIIA
